APOL6, apolipoprotein L, 6 (Homo sapiens)

Lipid-related gene in the LIPID MAPS Proteome Database (LMP002599). Gene ID 80830. UniProt Q9BWW8.

Synonyms: APOL-VI; APOLVI
Map Location: 22q12.3
Summary: This gene is a member of the apolipoprotein L gene family. The encoded protein is found in the cytoplasm, where it may affect the movement of lipids or allow the binding of lipids to organelles. [provided by RefSeq, Jul 2008]
GO function: lipid binding (IEA)
GO process: lipid transport (IEA); lipoprotein metabolic process (IEA)
GO component: extracellular region (IEA)
Domains: Apolipoprotein L